RPS15P1 (Homo sapiens): relations recorded in Comparative Toxicogenomics Database

RPS15P1 is affected by chloropicrin [PMID 26352163].